Reaction: S-adenosyl-L-homocysteine + H(+) + 3-methyl-1,2-didehydro-2,3-dihydrosqualene = S-adenosyl-L-methionine + squalene
Mass and charge balanced.
Compounds:
- S-adenosyl-L-homocysteine (MNXM1102167; chebi:57856), C14H20N6O5S, charge 0, SMILES NC1=NC=NC2=C1N=CN2[C@@H]1O[C@H](CSCC[C@H]([NH3+])C(=O)[O-])[C@@H](O)[C@H]1O
- H(+) (MNXM1; mnx:PROTON), H, charge 1, SMILES [H+]
- 3-methyl-1,2-didehydro-2,3-dihydrosqualene (MNXM741674; metacycM:CPD-14263), C31H52, charge 0, SMILES C=C(C)C(C)CC/C(C)=C\CC/C(C)=C/CC/C=C(/C)CC/C=C(\C)CCC=C(C)C
- S-adenosyl-L-methionine (MNXM1363767; chebi:59789), C15H23N6O5S, charge 1, SMILES C[S+](CC[C@H]([NH3+])C(=O)[O-])C[C@H]1O[C@@H](N2C=NC3=C2N=CN=C3N)[C@H](O)[C@@H]1O
- squalene (MNXM1363956; chebi:15440), C30H50, charge 0, SMILES CC(C)=CCC/C(C)=C/CC/C(C)=C/CC/C=C(\C)CC/C=C(\C)CCC=C(C)C

The same reaction in each source database:
- MetaCyc: S-adenosyl-L-methionine + squalene => 3-methyl-1,2-didehydro-2,3-dihydrosqualene + S-adenosyl-L-homocysteine + H+
- ModelSEED: S-Adenosyl-L-methionine + Supraene = S-Adenosyl-homocysteine + H+ + monomethylsqualene

Names: squalene methyltransferase; RXN-13284.c
EC numbers: 2.1.1.-
Source identifiers: MetaCyc RXN-13284, ModelSEED rxn23542
MetaNetX MNXR150762
